G-protein beta:gamma signalling

Organism: Homo sapiens
Source: Reactome R-HSA-397795

The classical role of the G-protein beta/gamma dimer was believed to be the inactivation of the alpha subunit, Gbeta/gamma was viewed as a negative regulator of Galpha signalling. It is now known that Gbeta/gamma subunits can directly modulate many effectors, including some also regulated by G alpha.
PMID: 18834311

Part of: GPCR downstream signalling
Child pathways:
- G beta:gamma signalling through BTK
- G beta:gamma signalling through CDC42
- G beta:gamma signalling through PI3Kgamma
- G beta:gamma signalling through PLC beta

Participating genes (sub-pathways included) (32): AKT1, AKT2, AKT3, ARHGEF6, BTK, CDC42, GNB1, GNB2, GNB3, GNB4, GNB5, GNG10, GNG11, GNG12, GNG13, GNG2, GNG3, GNG4, GNG5, GNG7, GNG8, GNGT1, GNGT2, PAK1, PDPK1, PIK3CG, PIK3R5, PIK3R6, PLCB1, PLCB2, PLCB3, RHOA